potassium voltage-gated channel KQT-like subfamily member 4
KEGG ortholog K04929
Symbol: KCNQ4, KV7.4

[Pathways]
Cholinergic synapse (map04725)

[Diseases]
Deafness, autosomal dominant (H00604)
Bilateral sudden sensorineural hearing loss (H01705)

[Functional classification]
KEGG Orthology (KO) > Brite Hierarchies > Protein families: signaling and cellular processes > Ion channels
Ion channels > Voltage-gated cation channels > Potassium channel, voltage-gated (Kv)

[Genes in model organisms]
Homo sapiens (human): KCNQ4
Mus musculus (house mouse): Kcnq4
Rattus norvegicus (rat): Kcnq4
Danio rerio (zebrafish): kcnq4

[Cross-references]
GO: 0005251
TC: 1.A.1.15.4

[References]
Xu T et al. Roles of alternative splicing in the functional properties of inner ear-specific KCNQ4 channels. J Biol Chem 282:23899-909 (2007) doi:10.1074/jbc.M702108200
